L-isoleucine biosynthesis in Burkholderia mallei (strain NCTC 10229)

Class: Amino-acid biosynthesis

Sub-pathway: L-isoleucine from 2-oxobutanoate
Step 2 of 4: Ketol-acid reductoisomerase (NADP(+)), gene ilvC (BMA10229_A0751), UniProt A2S472, EC 1.1.1.86
  (2R)-2,3-dihydroxy-3-methylbutanoate + NADP(+) = (2S)-2-acetolactate + NADPH + H(+) [RHEA:22068]
  (2R,3R)-2,3-dihydroxy-3-methylpentanoate + NADP(+) = (S)-2-ethyl-2-hydroxy-3-oxobutanoate + NADPH + H(+) [RHEA:13493]
  Cofactors: Mg(2+)
  Evidence for the pathway: by sequence model
Step 3 of 4: Dihydroxy-acid dehydratase, gene ilvD (BMA10229_A2952), UniProt A2SAC7, EC 4.2.1.9
  (2R)-2,3-dihydroxy-3-methylbutanoate => 3-methyl-2-oxobutanoate + H2O [RHEA:24809]
  (2R,3R)-2,3-dihydroxy-3-methylpentanoate => (S)-3-methyl-2-oxopentanoate + H2O [RHEA:27694]
  Cofactors: [2Fe-2S] cluster, Mg(2+)
  Evidence for the pathway: by sequence model
